Clasp1 (MGI:MGI:1923957)
Organism: Mus musculus
Type: Gene Ontology causal activity model

Annotated activities:
- Clasp1 has microtubule binding [direct assay: PMID 11290329]
- Clasp1 acts causally upstream of or within negative regulation of microtubule depolymerization [direct assay: PMID 11290329]
- Clasp1 acts causally upstream of or within establishment of spindle orientation [sequence orthology: PMID 21822276]
- Clasp1 acts causally upstream of or within cell division [sequence orthology: PMID 21822276]
- Clasp1 has protein binding; input Clip1 [physical interaction: PMID 11290329]
- Clasp1 has protein binding; input Clip2 [physical interaction: PMID 11290329]
Other statements:
- Clasp1 (located in cell cortex) [sequence orthology: GO_REF:0000008]
- Clasp1 (located in microtubule cytoskeleton) [direct assay: PMID 11290329]